PRC1
Saccharomyces cerevisiae S288C, Gene Ontology annotations (SGD)

Regulator gene: S000004912, carboxypeptidase C PRC1

Targets (2):
- PRB1 (S000000786), proteinase B: target of serine-type carboxypeptidase activity, genetic interaction, during or as part of cellular response to nitrogen starvation, PMID 29514932
- APE1 (S000001586), metalloaminopeptidase APE1: target of serine-type carboxypeptidase activity, genetic interaction, during or as part of cellular response to nitrogen starvation, PMID 29514932
